# KglR regulon

Organism: Azorhizobium caulinodans ORS 571
Source: RegPrecise 3
Regulator type: Transcription factor
Regulation mode: repressor
Size: 7 genes in 1 operons
Method: comparative genomics reconstruction; positions are relative to the first gene's start codon

Regulated operons:
Operon kglR-Sma0079-Sma0081-Sma0082-Sma0083-dgoK-dgoA
  Site: GTTTTAGATCGGTCTAAAAA at -163 (score 5.6)
  kglR (AZC_4404): Transcriptional regulator, LacI family
  Sma0079 (AZC_4405): amino acid ABC transporter, inner membrane protein
  Sma0081 (AZC_4406): amino acid ABC transporter, inner membrane protein
  Sma0082 (AZC_4407): amino acid ABC transporter, substrate-binding protein
  Sma0083 (AZC_4408): amino acid ABC transporter, ATP-binding protein
  dgoK (AZC_4409): 2-dehydro-3-deoxygalactonokinase (EC 2.7.1.58)
  dgoA (AZC_4410): 2-dehydro-3-deoxyphosphogalactonate aldolase (EC 4.1.2.21)

Biological process: Sugar utilization
Regulator family: LacI
Regulator locus tag: AZC_4404
Regulog: KglR - Rhizobiales
